Candidate Homo sapiens genes, from OCR of the figure and alias matching: IFNG, JAK2, JAK1, STAT1, PIAS1, IFITM1, IRF1, IRF9, PSMB8, BAX

Caption: Representation of the top canonical pathway ‘interferon signalling’ detected when simultaneously analysing the mRNA and miRNA data sets with IPA. Parts related to IFN-α/β were removed, and SDE miRNAs targeting the detected genes of the pathway were added. Connections between miRNAs and their targets were established by IPA. Genes that were differentially expressed in at least one condition are marked with filled grey symbols. Expression changes at 3, 12, 24, 48 and 72 h with respect to untreated controls are shown as bar charts close to each molecule. For non-significant conditions, a line is shown instead of a bar. The last bar on the far right always corresponds to JII-treated control (72 h). Connections between main players of the signalling pathway are depicted as lines: relationships between miRNAs and target mRNAs are shown as thin lines, whereas relationships between TFs and target mRNAs are presented by thicker lines either indicating activation or repression.
Paper: Interplay of microRNAs, transcription factors and target genes: linking dynamic expression changes to function. Petr V. Nazarov, et al. Nucleic Acids Res. 2013 Mar;41(5):2817-2831. PMC3597666, F5
Pathway figure: Representation of the top canonical pathway ‘interferon signalling’ detected when simultaneously analysing the mRNA and miRNA data sets with IPA
